# PDPN
Organism: Homo sapiens
Protein name: Podoplanin

Receptors in cell-cell communication lists:
1. CLEC1B (C-type lectin domain family 1 member B): listed by ConnectomeDB2025, LIANA consensus, NicheNet v2, connectomeDB2020; plasma membrane ligand; PMID 29853539, 25458834
2. CD177 (CD177 antigen): listed by ConnectomeDB2025; PMID 34879110